MNXR129814: glutathione transferase

Reaction: S-(4-Ethylpyridine)glutathione (MNXM169035) = 4-vinylpyridine (MNXM37745) + glutathione (MNXM490899)
Not balanced or not checked.
EC numbers: 2.5.1.18 (glutathione transferase)

The same reaction in each source database:
- SABIO-RK 10540: Reduced glutathione + 4-Vinylpyridine = S-(4-Ethylpyridine)glutathione
